Possible Homo sapiens genes, matched automatically to the figure's text: SCGB1A1, KRT8, SFTPC, ABCA3, LAMP3, HOPX, PDPN, AGER, AQP5, BMP4

Caption: Schematic of putative progenitors of the alveolar epithelium. Alveolar type II cells (AT2) cells secrete surfactants essential for alveolar function, such as surfactant protein C (pro-SP-C). During lung homeostasis, AT2 cells also function as self-renewing alveolar progenitor cells, in addition to differentiating into AT1 cells, which facilitate gas exchange. Renewal vs. differentiation is regulated by the bone morphogenetic protein (BMP) signaling pathway. In response to acute lung injury, airway epithelial progenitors [club-like cells, bronchioalveolar stem cells (BASCs), and distal airway stem cells (DASCs)] are capable of rapid proliferation and, in response to Wnt and FGF signaling, they can differentiate into AT1 and AT2 cells, respectively (). Studies in mice suggest that airway club cells self-renew and generate ciliated cells and alveolar cells during homeostasis, whereas severe damage to lung epithelium triggers the expansion and differentiation of BASCs, which regenerates the pool of AT2 and club cells () SCGB1A1, secretoglobin family 1A member 1/club cell secretory protein/club cell 10 kDa protein secretory club cells; SSEA-1, stage specific embryonic antigen 1; Fgf, fibroblast growth factor; KRT, cytokeratin; SFTPC, surfactant protein C; TM4SF1, transmembrane 4L six family member 1; LAMP3, lysosomal-associated membrane protein 3; ABCA3, ATP-binding cassette subfamily A member 3; PDPN, podoplanin; HOPX, homeodomain-only protein; AGER, advanced glycosylation end product-specific receptor; AQP5, aquaporin 5.
Paper: Stem cells and lung regeneration. Kalpaj R. Parekh, et al. Am J Physiol Cell Physiol. 2020 Oct 1;319(4):C675-C693. PMC7654650, F4
Pathway figure: Stem cells and lung regeneration
